Type: protein
Organism: Homo sapiens

Curated causal relations that act on it:
ITGA6 (Integrin alpha-6) up-regulates the activity of [this protein] by binding.
  Evidence (PMID 16436605; Mus musculus; Regulation): [this protein] is in a complex with α6β4 integrin and laminin. [this protein] and β4 integrin are in a complex in a variety of cell types. The interaction with the integrins provides [this protein] with the ability to modulate the cell–ECM communications, as well as intracellular events. Signaling between the ECM and the intracellular compartment is essential for SC myelination, as well as cellular differentiation and motility, in general. The identification of [this protein] as a binding partner for an integrin signaling complex provides a major step toward understanding the role of this disease-linked molecule in the nervous system and in non-neural cell types.

ITGB4 (Integrin beta-4) up-regulates the activity of [this protein] by binding.
  Evidence (PMID 16436605; Mus musculus; Regulation): [this protein] is in a complex with α6β4 integrin and laminin. [this protein] and β4 integrin are in a complex in a variety of cell types. The interaction with the integrins provides [this protein] with the ability to modulate the cell–ECM communications, as well as intracellular events. Signaling between the ECM and the intracellular compartment is essential for SC myelination, as well as cellular differentiation and motility, in general. The identification of [this protein] as a binding partner for an integrin signaling complex provides a major step toward understanding the role of this disease-linked molecule in the nervous system and in non-neural cell types.

Regulated entity: PMP22
Identifier: Q01453
Protein name: Peripheral myelin protein 22